Malonyl-CoA biosynthesis in Porphyra purpurea (Red seaweed) (Ulva purpurea)

Class: Lipid metabolism

Sub-pathway: malonyl-CoA from acetyl-CoA
Step 1 of 1: Acetyl-coenzyme A carboxylase carboxyl transferase subunit alpha, gene accA, UniProt P51371, EC 2.1.3.15
  N(6)-carboxybiotinyl-L-lysyl-[protein] + acetyl-CoA = N(6)-biotinyl-L-lysyl-[protein] + malonyl-CoA [RHEA:54728]
  Location: Plastid, chloroplast
  Function: Component of the acetyl coenzyme A carboxylase (ACC) complex. First, biotin carboxylase catalyzes the carboxylation of biotin on its carrier protein (BCCP) and then the CO(2) group is transferred by the carboxyltransferase to acetyl-CoA to form malonyl-CoA.
  Evidence for the pathway: by sequence model
Step 1 of 1: Acetyl-coenzyme A carboxylase carboxyl transferase subunit beta, chloroplastic, gene accD, UniProt P51198, EC 2.1.3.15
  N(6)-carboxybiotinyl-L-lysyl-[protein] + acetyl-CoA = N(6)-biotinyl-L-lysyl-[protein] + malonyl-CoA [RHEA:54728]
  Cofactors: Zn(2+)
  Location: Plastid, chloroplast stroma
  Function: Component of the acetyl coenzyme A carboxylase (ACC) complex. Biotin carboxylase (BC) catalyzes the carboxylation of biotin on its carrier protein (BCCP) and then the CO(2) group is transferred by the transcarboxylase to acetyl-CoA to form malonyl-CoA.
  Evidence for the pathway: by sequence model
